Curated chemical-gene interactions, Comparative Toxicogenomics Database
Organism: Homo sapiens

Effects on cell and tissue processes:
- [osimertinib results in decreased xenobiotic glucuronidation] which results in decreased abundance of the compound, in Liver, Microsomes (PMID 34044055)
- [[osimertinib results in decreased xenobiotic glucuronidation] which results in decreased glucuronidation of Irinotecan] which results in decreased abundance of the compound, in Liver, Microsomes (PMID 34044055)

Compound: 7-ethyl-10-hydroxycamptothecin glucuronide (MeSH C441475)
